Relations between molecules in a Homo sapiens pathway from Biofactoid.
Pathway Commons derived these pairs by rule from the database's reactions. Any PMIDs belong to those reactions, and may not test the pair.

TGFB1 changes the state of SMAD3 [PMID 9335507, 9865696, 10757800, 11100470, 11387212, 11438668 and 5 more].
TGFB1 controls phosphorylation of SMAD3 [PMID 9335507, 9865696, 10757800, 11387212, 11438668, 11739411 and 3 more].
SMAD3 controls expression of ARHGAP24.

Genes (3): ARHGAP24, SMAD3, TGFB1

Pathway: TGF-β-induced cell motility requires downregulation of ARHGAPs to sustain Rac1 activity.